Salb-GEM: UREA CYCLE
Organism: Streptomyces albus J1074
2 reactions and 6 genes.
The model file names no subsystems; reactions are grouped by the subsystem or pathway that their identifiers have in BiGG, VMH, KEGG or MetaCyc, so a group may be only a fragment of its pathway.

- H2O + 2 H+ + Urea => CO2 + 2 Ammonium in the cytoplasm. urease (EC 3.5.1.5), encoded by XNR_1302 or XNR_4457 or (XNR_5570 and XNR_5569 and XNR_5568) or (XNR_1303 and XNR_1302) or XNR_4457 or XNR_5570. Included by getModelFromHomology
- 4-Aminobutanal <=> H2O + 1-Pyrroline in the cytoplasm. RE0691 (EC 2.6.1.82), no gene assigned. Additional reactions based on new genes from KEGG